# VEGI signalling
Organism: Mus musculus
Source: CellChatDB v2

Ligand -> receptor pairs (+ joins subunits):
Tnfsf15 -> Tnfrsf25 (secreted signaling; KEGG: mmu04060)

Ligand-side genes: Tnfsf15 (Tumor necrosis factor ligand superfamily member 15)
Receptor genes: Tnfrsf25